Nfkbiz mouse PMID:25124037
Organism: Mus musculus
Type: Gene Ontology causal activity model

Activities:
1. activity of Nfkbiz [mutant phenotype: PMID 25124037]
   occurs in: B cell [PMID 25124037]
   part of: immunoglobulin mediated immune response [PMID 25124037]

2. activity of Nfkbiz [mutant phenotype: PMID 25124037]
   occurs in: B cell [PMID 25124037]
   part of: B cell proliferation [PMID 25124037]

3. activity of Nfkbiz [mutant phenotype: PMID 25124037]
   occurs in: B cell [PMID 25124037]
   part of: plasma cell differentiation [PMID 25124037]

4. activity of Nfkbiz [mutant phenotype: PMID 25124037]
   occurs in: B cell [PMID 25124037]
   part of: isotype switching [PMID 25124037]

5. activity of Nfkbiz [mutant phenotype: PMID 25124037]
   occurs in: B cell [PMID 25124037]
   part of: chromatin organization [PMID 25124037]

6. activity of Nfkbiz [mutant phenotype: PMID 25124037]
   part of: toll-like receptor signaling pathway [PMID 25124037]

Gene products: Nfkbiz